Contemporary Concise Review 2021: Interstitial lung disease
Contemporary Concise Review 2021: Interstitial lung disease. Cormac McCarthy, et al. Respirology. 2022 Jul;27(7):539-548. PMC9320947, F1

Recently reported pathogenic mechanisms in interstitial lung disease. B cells secrete profibrotic and pro‐inflammatory proteins in response to microbial antigens, and increased IL‐6, IL‐8 and matrix metalloproteinase 7 (MMP7) lead to activated fibroblasts and increased migration. The Notch pathway is involved in myofibroblast differentiation, and reduced Notch3 signalling results in less α‐smooth muscle actin (αSMA), collagen type 1 (Col1a1) and other profibrotic gene expression from fibroblasts. Abnormal extracellular matrix (ECM) in fibrotic lung tissue increases the expression of cellular and extracellular vesicle (EV) expressed miR‐21‐5p from fibrocytes, which exert pro‐fibrotic effects and upregulation of Col1a1 in fibroblasts leading to further ECM

Candidate Homo sapiens genes, from OCR of the figure and alias matching: MMP7, NOTCH3, COL1A1, ACTA2
